CYP2D6 (Cytochrome P450 2D6, P10635), Homo sapiens

Lipid metabolism enzyme curated in SwissLipids (SLP:000001204). Curated reactions: 12.

- (5Z,8Z,11Z,14Z)-eicosatetraenoate + reduced-[NADPH--hemoprotein reductase] + O2 => (14S,15R)-epoxy-(5Z,8Z,11Z)-eicosatrienoate + oxidized-[NADPH--hemoprotein reductase] + H+ + H2O [RHEA:49857]
- (5Z,8Z,11Z,14Z)-eicosatetraenoate + O2 + reduced-[NADPH--hemoprotein reductase] => oxidized-[NADPH--hemoprotein reductase] + (11R,12S)-epoxy-(5Z,8Z,14Z)-eicosatrienoate + H2O + H+ [RHEA:49881]
- reduced-[NADPH--hemoprotein reductase] + O2 + (5Z,8Z,11Z,14Z)-eicosatetraenoate => H+ + H2O + oxidized-[NADPH--hemoprotein reductase] + (8R,9S)-epoxy-(5Z,11Z,14Z)-eicosatrienoate [RHEA:49885]
- reduced-[NADPH--hemoprotein reductase] + cholesterol + O2 => H+ + 25-hydroxycholesterol + H2O + oxidized-[NADPH--hemoprotein reductase] [RHEA:50257]
- (5Z,8Z,11Z,14Z,17Z)-eicosapentaenoate + O2 + reduced [NADPH—hemoprotein reductase] => (17S,18R)-epoxy-(5Z,8Z,11Z,14Z)-eicosatetraenoate + H2O + H+ + oxidized [NADPH—hemoprotein reductase] [RHEA:39784]
- 1 (4Z,7Z,10Z,13Z,16Z,19Z)-docosahexaenoate + 1 O2 + 1 FMNH2 => 1 (19R,20S)-epoxy-(4Z,7Z,10Z,13Z,16Z)-docosapentaenoate + 1 H2O + 1 H+ + 1 FMN [RHEA:52121]
- 1 (4Z,7Z,10Z,13Z,16Z,19Z)-docosahexaenoate + 1 O2 + 1 FMNH2 => 1 FMN + 1 H2O + 1 H+ + 1 (19S,20R)-epoxy-(4Z,7Z,10Z,13Z,16Z)-docosapentaenoate [RHEA:52125]
- 1 anandamide + 1 O2 + 1 FMNH2 => 1 N-(8,9-epoxy-5Z,11Z,14Z-eicosatrienoyl)-ethanolamine + 1 H2O + 1 H+ + 1 FMN [RHEA:53141]
- 1 FMNH2 + 1 O2 + 1 anandamide => 1 H+ + 1 H2O + 1 FMN + 1 N-(11,12-epoxy-5Z,8Z,14Z-eicosatrienoyl)-ethanolamine [RHEA:53145]
- 1 O2 + 1 anandamide + 1 FMNH2 => 1 FMN + 1 N-(14,15-epoxy-5Z,8Z,11Z-eicosatrienoyl)-ethanolamine + 1 H2O + 1 H+ [RHEA:53149]
- 1 anandamide + 1 O2 + 1 FMNH2 => 1 N-(20-hydroxy-5Z,8Z,11Z,14Z-eicosatetraenoyl)-ethanolamine + 1 FMN + 1 H2O + 1 H+ [RHEA:53153]
- 1 all-trans-retinol + 1 FMNH2 + 1 O2 => 1 H+ + 2 H2O + 1 FMN + 1 All-trans-retinal [RHEA:42093]